Increase, Oxidative DNA damage leads to Increase, DNA double-strand breaks
Key event relationship 3230, AOP-Wiki
Upstream event: Increase, Oxidative DNA damage
Downstream event: Increase, DNA double-strand breaks

Part of:
- Excessive reactive oxygen species production leading to mortality (4) (AOP 330)